Ro 31-8425
Homo sapiens, Comparative Toxicogenomics Database, MeSH C071924

Interactions in context:
- Ro 31-8425 inhibits the reaction [MIF protein results in increased expression of MMP2 protein] (PMID 16872482)

Effects on cell and tissue processes:
- Ro 31-8425 inhibits the reaction [EDN1 protein results in decreased positive regulation of apoptotic process], in Ovary, Cell Line, Tumor (PMID 25194819)
- Ro 31-8425 inhibits the reaction [EDN1 protein results in increased positive regulation of cell migration], in Ovary, Cell Line, Tumor (PMID 25194819)
